Curated chemical-gene interactions, Comparative Toxicogenomics Database
Organism: Homo sapiens

The compound results in decreased expression of protein:
- BIRC3, DAXX, PAWR, XIAP (PMID 12948851)
- BIRC2 (PMID 15359644)

The compound results in increased activity of protein:
- CASP3, CASP6, CASP7, CASP8, CASP9 (PMID 12948851)

The compound results in increased expression of protein:
- GLB1 (PMID 33491125)
- TP53 (PMID 12948851)

The compound results in increased localization of protein:
- DIABLO (PMID 12948851)

The compound results in increased cleavage of protein:
- PARP1 (PMID 12948851)

The compound affects the localization of protein:
- XIAP (PMID 15359644)

Interactions in context:
- Cladribine promotes the reaction [the compound results in decreased expression of BIRC3 protein] (PMID 12948851)
- Cladribine promotes the reaction [the compound results in increased activity of CASP3 protein] (PMID 12948851)
- Cladribine promotes the reaction [the compound results in increased activity of CASP6 protein] (PMID 12948851)
- Cladribine promotes the reaction [the compound results in increased activity of CASP7 protein] (PMID 12948851)
- Cladribine promotes the reaction [the compound results in increased activity of CASP8 protein] (PMID 12948851)
- Cladribine promotes the reaction [the compound results in increased activity of CASP9 protein] (PMID 12948851)
- Cladribine promotes the reaction [the compound results in decreased expression of DAXX protein] (PMID 12948851)
- Cladribine promotes the reaction [the compound results in increased localization of DIABLO protein] (PMID 12948851)
- Cladribine promotes the reaction [the compound results in decreased expression of PAWR protein] (PMID 12948851)
- Cladribine promotes the reaction [the compound results in decreased expression of XIAP protein] (PMID 12948851)

Effects on cell and tissue processes:
- the compound results in increased cellular senescence, in Bone Marrow, Mesenchymal Stem Cells (PMID 33491125)
- [the compound results in increased cellular senescence] which results in increased expression of GLB1 protein, in Bone Marrow, Mesenchymal Stem Cells (PMID 33491125)

Compound: Bendamustine Hydrochloride (MeSH D000069461)
